Ortholog: L-ribulose-5-phosphate 3-epimerase
KEGG ortholog K03079
Symbol: ulaE, sgaU, sgbU
EC: 5.1.3.22

[Reactions catalysed]
  L-Ribulose 5-phosphate <=> L-Xylulose 5-phosphate (R03244)

[Pathways]
  Pentose and glucuronate interconversions (map00040)
  Ascorbate and aldarate metabolism (map00053)
  Metabolic pathways (map01100)
  Microbial metabolism in diverse environments (map01120)

[Modules]
  Ascorbate degradation, ascorbate => D-xylulose-5P (M00550)

[Functional classification]
  Enzymes > 5. Isomerases > 5.1  Racemases and epimerases > 5.1.3  Acting on carbohydrates and derivatives > 5.1.3.22  L-ribulose-5-phosphate 3-epimerase

[Genes in model organisms]
  Escherichia coli K-12 MG1655: sgbU, ulaE

[Cross-references]
  COG: COG3623
  GO: 0016853

[References]
  Yew WS and Gerlt JA. Utilization of L-ascorbate by Escherichia coli K-12: assignments of functions to products of the yjf-sga and yia-sgb operons. J Bacteriol 184:302-6 (2002) doi:10.1128/JB.184.1.302-306.2002
